A KEGG ortholog group

Reactions catalysed
  CMP-N-acetylneuraminate + GD1a <=> CMP + GT1aalpha (R05945)
  CMP-N-acetylneuraminate + GT1b <=> CMP + GQ1balpha (R05951)
  CMP-N-acetylneuraminate + GM1b <=> CMP + GD1a (R05959)

Pathways
  Glycosphingolipid biosynthesis - ganglio series (map00604)
  Metabolic pathways (map01100)

Functional classification
  KEGG Orthology (KO) > Brite Hierarchies > Protein families: metabolism > Glycosyltransferases
  Glycosyltransferases > Terminal extension > Sialyltransferase
  Glycosyltransferase reactions [br08203.html] > Sialyltransferase reactions

This ortholog is N-acetylgalactosaminide alpha-2,6-sialyltransferase (sialyltransferase 7F).
KEGG ortholog K03376
Symbol: ST6GALNAC6
EC: 2.4.3.-

Genes in model organisms
  Homo sapiens (human): ST6GALNAC6
  Mus musculus (house mouse): St6galnac6
  Rattus norvegicus (rat): St6galnac6
  Danio rerio (zebrafish): st6galnac6

Cross-references
  CAZy: GT29

References
  Harduin-Lepers A et al. The animal sialyltransferases and sialyltransferase-related genes: a phylogenetic approach. Glycobiology 15:805-17 (2005) doi:10.1093/glycob/cwi063
  Senda M et al. Identification and expression of a sialyltransferase responsible for the synthesis of disialylgalactosylgloboside in normal and malignant kidney cells: downregulation of ST6GalNAc VI in renal cancers. Biochem J 402:459-70 (2007) doi:10.1042/BJ20061118
